FHIT (fragile histidine triad diadenosine triphosphatase)
Homo sapiens, CollecTRI2

Regulator class: candidate transcription cofactor
Content: signed links from curated resources and from text mining of abstracts (ExTRI2); counts in brackets are statements of an increase or a decrease

Activated targets (19):
- CDH1 (cadherin 1): ExTRI2; PMID 34368151
- CASP1 (caspase 1): ExTRI2; PMID 17164758
- BACH1 (BTB domain and CNC homolog 1): ExTRI2; PMID 25486479
- CDK1 (cyclin dependent kinase 1): ExTRI2; PMID 12890991
- BBC3 (BCL2 binding component 3): ExTRI2 (3 up, 0 down); PMID 28714963, 25950371, 26179457
- BRCA1 (BRCA1 DNA repair associated): ExTRI2; PMID 17164758
- BAK1 (BCL2 antagonist/killer 1): ExTRI2; PMID 12890991
- TK1 (thymidine kinase 1): ExTRI2 (4 up, 0 down); PMID 28093273, 25401976, 27513973
- CDKN1A (cyclin dependent kinase inhibitor 1A): ExTRI2 (2 up, 0 down); PMID 16616810, 10411902
- FDXR (ferredoxin reductase): ExTRI2; PMID 19486340
- CHEK2 (checkpoint kinase 2): ExTRI2; PMID 18167129
- TGIF2LX (TGFB induced factor homeobox 2 like X-linked): ExTRI2; PMID 29960902
- LIN28B (lin-28 RNA binding posttranscriptional regulator B): ExTRI2; PMID 33437205
- TP53 (tumor protein p53): ExTRI2 (4 up, 1 down); PMID 30614034, 35254116, 25401976, 16616810, 15313915
- MIR668 (microRNA 668): ExTRI2; PMID 27236032
- CCND3 (cyclin D3): ExTRI2; PMID 12890991
- CASP8 (caspase 8): ExTRI2 (2 up, 0 down); PMID 20878579
- MIR30C1 (microRNA 30c-1): ExTRI2; PMID 28423547
- CASP3 (caspase 3): ExTRI2 (2 up, 0 down); PMID 24757411

Repressed targets (29):
- AKT1 (AKT serine/threonine kinase 1): ExTRI2 (0 up, 2 down); PMID 16407838, 24757411
- AXIN2 (axin 2): ExTRI2, SIGNOR (0 up, 4 down); PMID 18077326
- BCL2 (BCL2 apoptosis regulator): ExTRI2 (1 up, 3 down); PMID 24757411, 16231322, 12890991
- BCL2L1 (BCL2 like 1): ExTRI2; PMID 16231322
- BIRC5 (baculoviral IAP repeat containing 5): SIGNOR (0 up, 3 down); PMID 18077326
- BUB1 (BUB1 mitotic checkpoint serine/threonine kinase): ExTRI2; PMID 22425911
- CCNB1 (cyclin B1): ExTRI2; PMID 22425911
- CCND1 (cyclin D1): ExTRI2 (1 up, 9 down); PMID 18077326, 21830375, 24396396, 15684005, 16027075, 16885564, 25711523
- CDC6 (cell division cycle 6): ExTRI2; PMID 22425911
- CDH2 (cadherin 2): ExTRI2; PMID 34368151
- CDK4 (cyclin dependent kinase 4): ExTRI2 (0 up, 2 down); PMID 16885564
- CENPF (centromere protein F): ExTRI2; PMID 22425911
- CTNNB1 (catenin beta 1): ExTRI2 (0 up, 2 down); PMID 18077326, 29095316
- ERBB2 (erb-b2 receptor tyrosine kinase 2): ExTRI2; PMID 32237123
- FN1 (fibronectin 1): ExTRI2; PMID 25340791
- HMGA2 (high mobility group AT-hook 2): ExTRI2; PMID 25340791
- HMOX1 (heme oxygenase 1): ExTRI2 (0 up, 3 down); PMID 25486479
- LIN28A (lin-28 RNA binding posttranscriptional regulator A): ExTRI2; PMID 33437205
- MCM6 (minichromosome maintenance complex component 6): ExTRI2; PMID 22425911
- MMP14 (matrix metallopeptidase 14): ExTRI2, SIGNOR (0 up, 4 down); PMID 18077326
- MMP9 (matrix metallopeptidase 9): ExTRI2; PMID 24464917
- MSH2 (mutS homolog 2): ExTRI2; PMID 12948402
- MTDH (metadherin): ExTRI2; PMID 25340791
- NFKBIA (NFKB inhibitor alpha): ExTRI2; PMID 16733051
- PTGS2 (prostaglandin-endoperoxide synthase 2): ExTRI2; PMID 28927131
- RHOC (ras homolog family member C): ExTRI2; PMID 17974981
- TOP2A (DNA topoisomerase II alpha): ExTRI2; PMID 22425911
- VIM (vimentin): ExTRI2 (0 up, 3 down); PMID 34368151, 24464917, 25340791
- WWOX (WW domain containing oxidoreductase): ExTRI2 (1 up, 2 down); PMID 28199992, 27773744

Targets with no sign in the literature, given a positive sign by the database's default rules (29):
- ATM (ATM serine/threonine kinase): ExTRI2; PMID 35254116
- AURKB (aurora kinase B): ExTRI2; PMID 35254116
- BDH2 (3-hydroxybutyrate dehydrogenase 2): ExTRI2; PMID 35254116
- BMPR2 (bone morphogenetic protein receptor type 2): ExTRI2; PMID 30107138
- CHEK1 (checkpoint kinase 1): ExTRI2; PMID 17145874
- DNMT1 (DNA methyltransferase 1): ExTRI2; PMID 35254116
- E2F1 (E2F transcription factor 1): ExTRI2; PMID 35254116
- EGR1 (early growth response 1): ExTRI2; PMID 35254116
- ESR1 (estrogen receptor 1): ExTRI2; PMID 35254116
- EZH2 (enhancer of zeste 2 polycomb repressive complex 2 subunit): ExTRI2; PMID 35254116
- HDAC1 (histone deacetylase 1): ExTRI2; PMID 35254116
- HEMK1 (HemK methyltransferase 1, mitochondrial release factors N(5)-glutamine): ExTRI2; PMID 35254116
- HUS1 (HUS1 checkpoint clamp component): ExTRI2; PMID 17145874, 17457056
- LEF1 (lymphoid enhancer binding factor 1): ExTRI2; PMID 35254116
- MAPK1 (mitogen-activated protein kinase 1): ExTRI2; PMID 23947369
- MYC (MYC proto-oncogene, bHLH transcription factor): ExTRI2; PMID 35254116
- NFKB1 (nuclear factor kappa B subunit 1): ExTRI2; PMID 35254116
- NICN1 (nicolin 1, tubulin polyglutamylase complex subunit): ExTRI2; PMID 35254116
- PLK3 (polo like kinase 3): ExTRI2; PMID 35254116
- PRKCQ (protein kinase C theta): ExTRI2; PMID 35254116
- RELA (RELA proto-oncogene, NF-kB subunit): ExTRI2; PMID 35254116
- RGS2 (regulator of G protein signaling 2): ExTRI2; PMID 26497576
- SIRT1 (sirtuin 1): ExTRI2; PMID 35254116
- SOX6 (SRY-box transcription factor 6): ExTRI2; PMID 35254116
- STAT3 (signal transducer and activator of transcription 3): ExTRI2; PMID 23947369
- USF1 (upstream transcription factor 1): ExTRI2; PMID 35254116
- USF2 (upstream transcription factor 2, c-fos interacting): ExTRI2; PMID 35254116
- VHL (von Hippel-Lindau tumor suppressor): ExTRI2; PMID 35254116
- YY1 (YY1 transcription factor): ExTRI2; PMID 35254116
